HIF3A: innate immunity interactions
Curated in InnateDB. Organism: Homo sapiens.

HIF1A interacts with HIF3A (physical association). coimmunoprecipitation, epithelial cell, embryonic kidney cell line, PMID 16126907
HIF3A interacts with ARNT (physical association). coimmunoprecipitation, epithelial cell, embryonic kidney cell line, PMID 16126907